NTN1 (Homo sapiens): relations recorded in Comparative Toxicogenomics Database
This database curates links between chemicals and genes. Its gene-to-gene pairs are inferred by rule, often only because both genes are linked to the same chemical, so the cited papers may not show a direct effect.

NTN1 controls expression of ICAM1; IL6; MPO; RELA; TNF.
NTN1 has its expression controlled by INS [PMID 28628672].
NTN1 is affected by 3-isobutyl-1-methyl-7H-xanthine [PMID 28628672]; Bisphenol A diglycidyl ether [PMID 29162556]; CGP 52608 [PMID 28238834]; N(alpha)-methyl-L-tryptophan [PMID 31054353]; N-methyl-4-phenylpyridinium [PMID 24810058]; S-(1,2-dichlorovinyl)-L-cysteine [PMID 35811015]; aflatoxin B1 [PMID 22100608, 30157460]; aldehyde [PMID 25014914]; benzo[a]pyrene [PMID 27901495]; benzo[e]pyrene [PMID 30157460]; bis(2-ethylhexyl) phthalate [PMID 31163220]; bisphenol A [PMID 28628672, 31601247]; bisphenol F [PMID 28628672]; butanal [PMID 26079696]; cadmium atom [PMID 24376830]; cisplatin [PMID 27392435]; dexamethasone [PMID 28628672]; doxorubicin [PMID 25896364, 29803840, 30031762]; fulvestrant [PMID 31601247]; indometacin [PMID 28628672]; lipopolysaccharide [PMID 35811015]; lithium chloride [PMID 23527032]; malathion [PMID 37047231]; methapyrilene [PMID 30157460]; methylmercury chloride [PMID 34089799].
NTN1 is affected by paracetamol [PMID 26690555, 29067470, 33387578]; pentanal [PMID 26079696]; propanal [PMID 26079696]; rotenone [PMID 29955902]; silicon dioxide [PMID 23806026, 25895662]; sodium arsenite [PMID 28589171, 29301061, 34032870]; sunitinib [PMID 31533062]; trichostatin A [PMID 24935251]; triclosan [PMID 30510588]; valproic acid [PMID 24896083, 28001369, 29154799]; zoledronic acid [PMID 24714768].
NTN1 is in a complex with RORA.